L-threonine biosynthesis in Bacillus cereus (strain ATCC 10987 / NRS 248)

Class: Amino-acid biosynthesis

Sub-pathway: L-threonine from L-aspartate
Step 4 of 5: Homoserine kinase, gene thrB (BCE_2053), UniProt Q739T5, EC 2.7.1.39
  L-homoserine + ATP = O-phospho-L-homoserine + ADP + H(+) [RHEA:13985]
  Location: Cytoplasm
  Function: Catalyzes the ATP-dependent phosphorylation of L-homoserine to L-homoserine phosphate.
  Evidence for the pathway: by sequence model
